A compound

[Properties]
  Formula: C29H52O12S3
  Exact mass: 688.2621
  Mol weight: 688.92

Name of this compound: Halistanol sulfate
KEGG compound C17159

[Cross-references]
  CAS: 103065-20-9
  PubChem: 96023602
  ChEBI: 80949
  KNApSAcK: C00046758
  J-GLOBAL: J806.495D
